alpha-D-Man-(1->2)-alpha-D-Man-(1->2)-beta-D-Man-(1->3)-alpha-D-GalNAc-diphospho-ditrans,octacis-undecaprenol (cpd47409) in ModelSEED biochemistry

formula C81H133NO27P2, charge -2, mass 1614.88; SMILES CC(=O)N[C@H]1[C@@H](OP(=O)([O-])OP(=O)([O-])OC/C=C(/C)CC/C=C(/C)CC/C=C(/C)CC/C=C(/C)CC/C=C(/C)CC/C=C(/C)CC/C=C(/C)CC/C=C(/C)CC/C=C(\C)CC/C=C(\C)CCC=C(C)C)O[C@H](CO)[C@H](O)[C@@H]1O[C@@H]1O[C@H](CO)[C@@H](O)[C@H](O)[C@@H]1O[C@H]1O[C@H](CO)[C@@H](O)[C@H](O)[C@@H]1O[C@H]1O[C@H](CO)[C@@H](O)[C@H](O)[C@@H]1O; InChIKey GZRRFGKRKAJNNZ-LHCVABMASA-L

Synonyms: alpha-D-mannopyranosyl-(1->2)-alpha-D-mannopyranosyl-(1->2)-beta-D-mannopyranosyl-(1->3)-N-acetyl-alpha-D-galactosaminyldiphospho-ditrans,octacis-undecaprenol

MetaCyc CPD-23888

Formed in:
- H+ [outside] + alpha-D-Man-(1->2)-alpha-D-Man-(1->2)-beta-D-Man-(1->3)-alpha-D-GalNAc-diphospho-ditrans,octacis-undecaprenol [inside] <=> H+ [inside] + alpha-D-Man-(1->2)-alpha-D-Man-(1->2)-beta-D-Man-(1->3)-alpha-D-GalNAc-diphospho-ditrans,octacis-undecaprenol [outside] (rxn59348)
- GDP-mannose + alpha-D-Man-(1->2)-beta-D-Man-(1->3)-alpha-D-GalNAc-PP-Und <=> GDP + H+ + alpha-D-Man-(1->2)-alpha-D-Man-(1->2)-beta-D-Man-(1->3)-alpha-D-GalNAc-diphospho-ditrans,octacis-undecaprenol (rxn60698)
Consumed in:
- 2 alpha-D-Man-(1->2)-alpha-D-Man-(1->2)-beta-D-Man-(1->3)-alpha-D-GalNAc-diphospho-ditrans,octacis-undecaprenol <=> H+ + Bactoprenyl diphosphate + Salmonella enterica serotype O:18 O antigen (rxn57083)